phosphatidylbutanol
Rattus norvegicus, Comparative Toxicogenomics Database, MeSH C068564

Interactions in context:
- AVP protein results in increased abundance of phosphatidylbutanol (PMID 11356622)
